Reaction: Taurochenodeoxycholic acid 3-sulfate [side 1] + hydrogencarbonate [side 2] = Taurochenodeoxycholic acid 3-sulfate [side 2] + hydrogencarbonate [side 1]
Mass and charge balanced. Transport between compartments.
Compounds:
- Taurochenodeoxycholic acid 3-sulfate (MNXM1094246; biggM:tcdca3s)
- hydrogencarbonate (MNXM1094693; chebi:17544), CHO3, charge -1, SMILES [H]OC(=O)[O-]

The same reaction in each source database:
- BiGG: Bicarbonate [extracellular] + Taurochenodeoxycholic acid 3-sulfate [cytosol] = Bicarbonate [cytosol] + Taurochenodeoxycholic acid 3-sulfate [extracellular]

Names: Taurochenodeoxycholic acid 3-sulfate transport via bicarbonate countertransport

Source identifiers: BiGG TCDCA3St
MetaNetX MNXR162917
